Ncapd2: innate immunity interactions
Curated in InnateDB. Organism: Mus musculus.

- Eed physically associates with Ncapd2 (physical association). coimmunoprecipitation, stem cell, embryo, PMID 24457600